isobutyl alcohol (part 4 of 4)
Homo sapiens, Comparative Toxicogenomics Database, MeSH C040507

- [[Gasoline co-treated with isobutyl alcohol] results in increased abundance of [Particulate Matter co-treated with Polycyclic Aromatic Hydrocarbons]] which results in decreased expression of RPS26P15 mRNA (PMID 29432896)
- [[Gasoline co-treated with isobutyl alcohol] results in increased abundance of [Particulate Matter co-treated with Polycyclic Aromatic Hydrocarbons]] which results in decreased expression of RPS26P2 mRNA (PMID 29432896)
- [[Gasoline co-treated with isobutyl alcohol] results in increased abundance of [Particulate Matter co-treated with Polycyclic Aromatic Hydrocarbons]] which results in decreased expression of RPUSD2 mRNA (PMID 29432896)
- [[Gasoline co-treated with isobutyl alcohol] results in increased abundance of [Particulate Matter co-treated with Polycyclic Aromatic Hydrocarbons]] which results in decreased expression of RRAGD mRNA (PMID 29432896)
- [[Gasoline co-treated with isobutyl alcohol] results in increased abundance of [Particulate Matter co-treated with Polycyclic Aromatic Hydrocarbons]] which results in decreased expression of S100A10 mRNA (PMID 29432896)
- [[Gasoline co-treated with isobutyl alcohol] results in increased abundance of [Particulate Matter co-treated with Polycyclic Aromatic Hydrocarbons]] which results in increased expression of S100A14 mRNA (PMID 29432896)
- [[Gasoline co-treated with isobutyl alcohol] results in increased abundance of [Particulate Matter co-treated with Polycyclic Aromatic Hydrocarbons]] which results in increased expression of S100A8 mRNA (PMID 29432896)
- [[Gasoline co-treated with isobutyl alcohol] results in increased abundance of [Particulate Matter co-treated with Polycyclic Aromatic Hydrocarbons]] which results in increased expression of S100A9 mRNA (PMID 29432896)
- [[Gasoline co-treated with isobutyl alcohol] results in increased abundance of [Particulate Matter co-treated with Polycyclic Aromatic Hydrocarbons]] which results in decreased expression of SC5D mRNA (PMID 29432896)
- [[Gasoline co-treated with isobutyl alcohol] results in increased abundance of [Particulate Matter co-treated with Polycyclic Aromatic Hydrocarbons]] which results in increased expression of SCARA3 mRNA (PMID 29432896)
- [[Gasoline co-treated with isobutyl alcohol] results in increased abundance of [Particulate Matter co-treated with Polycyclic Aromatic Hydrocarbons]] which results in decreased expression of SCD mRNA (PMID 29432896)
- [[Gasoline co-treated with isobutyl alcohol] results in increased abundance of [Particulate Matter co-treated with Polycyclic Aromatic Hydrocarbons]] which results in decreased expression of SDHAF2 mRNA (PMID 29432896)
- [[Gasoline co-treated with isobutyl alcohol] results in increased abundance of [Particulate Matter co-treated with Polycyclic Aromatic Hydrocarbons]] which results in decreased expression of SDHAP2 mRNA (PMID 29432896)
- [[Gasoline co-treated with isobutyl alcohol] results in increased abundance of [Particulate Matter co-treated with Polycyclic Aromatic Hydrocarbons]] which results in decreased expression of SDHB mRNA (PMID 29432896)
- [[Gasoline co-treated with isobutyl alcohol] results in increased abundance of [Particulate Matter co-treated with Polycyclic Aromatic Hydrocarbons]] which results in decreased expression of SEC13 mRNA (PMID 29432896)
- [[Gasoline co-treated with isobutyl alcohol] results in increased abundance of [Particulate Matter co-treated with Polycyclic Aromatic Hydrocarbons]] which results in decreased expression of SEC61G mRNA (PMID 29432896)
- [[Gasoline co-treated with isobutyl alcohol] results in increased abundance of [Particulate Matter co-treated with Polycyclic Aromatic Hydrocarbons]] which results in decreased expression of SELS mRNA (PMID 29432896)
- [[Gasoline co-treated with isobutyl alcohol] results in increased abundance of [Particulate Matter co-treated with Polycyclic Aromatic Hydrocarbons]] which results in decreased expression of SEM1 mRNA (PMID 29432896)
- [[Gasoline co-treated with isobutyl alcohol] results in increased abundance of [Particulate Matter co-treated with Polycyclic Aromatic Hydrocarbons]] which results in increased expression of SEPN1 mRNA (PMID 29432896)
- [[Gasoline co-treated with isobutyl alcohol] results in increased abundance of [Particulate Matter co-treated with Polycyclic Aromatic Hydrocarbons]] which results in increased expression of SERPINB1 mRNA (PMID 29432896)
- [[Gasoline co-treated with isobutyl alcohol] results in increased abundance of [Particulate Matter co-treated with Polycyclic Aromatic Hydrocarbons]] which results in increased expression of SERPINB2 mRNA (PMID 29432896)
- [[Gasoline co-treated with isobutyl alcohol] results in increased abundance of [Particulate Matter co-treated with Polycyclic Aromatic Hydrocarbons]] which results in increased expression of SERPINE1 mRNA (PMID 29432896)
- [[Gasoline co-treated with isobutyl alcohol] results in increased abundance of [Particulate Matter co-treated with Polycyclic Aromatic Hydrocarbons]] which results in increased expression of SFN mRNA (PMID 29432896)
- [[Gasoline co-treated with isobutyl alcohol] results in increased abundance of [Particulate Matter co-treated with Polycyclic Aromatic Hydrocarbons]] which results in decreased expression of SFTA1P mRNA (PMID 29432896)
- [[Gasoline co-treated with isobutyl alcohol] results in increased abundance of [Particulate Matter co-treated with Polycyclic Aromatic Hydrocarbons]] which results in decreased expression of SFXN4 mRNA (PMID 29432896)
- [[Gasoline co-treated with isobutyl alcohol] results in increased abundance of [Particulate Matter co-treated with Polycyclic Aromatic Hydrocarbons]] which results in decreased expression of SGPP2 mRNA (PMID 29432896)
- [[Gasoline co-treated with isobutyl alcohol] results in increased abundance of [Particulate Matter co-treated with Polycyclic Aromatic Hydrocarbons]] which results in increased expression of SH2B3 mRNA (PMID 29432896)
- [[Gasoline co-treated with isobutyl alcohol] results in increased abundance of [Particulate Matter co-treated with Polycyclic Aromatic Hydrocarbons]] which results in decreased expression of SLC11A2 mRNA (PMID 29432896)
- [[Gasoline co-treated with isobutyl alcohol] results in increased abundance of [Particulate Matter co-treated with Polycyclic Aromatic Hydrocarbons]] which results in decreased expression of SLC26A6 mRNA (PMID 29432896)
- [[Gasoline co-treated with isobutyl alcohol] results in increased abundance of [Particulate Matter co-treated with Polycyclic Aromatic Hydrocarbons]] which results in decreased expression of SLC33A2 mRNA (PMID 29432896)
- [[Gasoline co-treated with isobutyl alcohol] results in increased abundance of [Particulate Matter co-treated with Polycyclic Aromatic Hydrocarbons]] which results in decreased expression of SLC43A3 mRNA (PMID 29432896)
- [[Gasoline co-treated with isobutyl alcohol] results in increased abundance of [Particulate Matter co-treated with Polycyclic Aromatic Hydrocarbons]] which results in decreased expression of SLC44A1 mRNA (PMID 29432896)
- [[Gasoline co-treated with isobutyl alcohol] results in increased abundance of [Particulate Matter co-treated with Polycyclic Aromatic Hydrocarbons]] which results in decreased expression of SLF2 mRNA (PMID 29432896)
- [[Gasoline co-treated with isobutyl alcohol] results in increased abundance of [Particulate Matter co-treated with Polycyclic Aromatic Hydrocarbons]] which results in decreased expression of SNHG6 mRNA (PMID 29432896)
- [[Gasoline co-treated with isobutyl alcohol] results in increased abundance of [Particulate Matter co-treated with Polycyclic Aromatic Hydrocarbons]] which results in decreased expression of SNIP1 mRNA (PMID 29432896)
- [[Gasoline co-treated with isobutyl alcohol] results in increased abundance of [Particulate Matter co-treated with Polycyclic Aromatic Hydrocarbons]] which results in decreased expression of SNORD96A mRNA (PMID 29432896)
- [[Gasoline co-treated with isobutyl alcohol] results in increased abundance of [Particulate Matter co-treated with Polycyclic Aromatic Hydrocarbons]] which results in decreased expression of SNRNP25 mRNA (PMID 29432896)
- [[Gasoline co-treated with isobutyl alcohol] results in increased abundance of [Particulate Matter co-treated with Polycyclic Aromatic Hydrocarbons]] which results in increased expression of SNX5P2 mRNA (PMID 29432896)
- [[Gasoline co-treated with isobutyl alcohol] results in increased abundance of [Particulate Matter co-treated with Polycyclic Aromatic Hydrocarbons]] which results in decreased expression of SNX8 mRNA (PMID 29432896)
- [[Gasoline co-treated with isobutyl alcohol] results in increased abundance of [Particulate Matter co-treated with Polycyclic Aromatic Hydrocarbons]] which results in increased expression of SOX15 mRNA (PMID 29432896)
- [[Gasoline co-treated with isobutyl alcohol] results in increased abundance of [Particulate Matter co-treated with Polycyclic Aromatic Hydrocarbons]] which results in decreased expression of SPA17 mRNA (PMID 29432896)
- [[Gasoline co-treated with isobutyl alcohol] results in increased abundance of [Particulate Matter co-treated with Polycyclic Aromatic Hydrocarbons]] which results in increased expression of SPATS2L mRNA (PMID 29432896)
- [[Gasoline co-treated with isobutyl alcohol] results in increased abundance of [Particulate Matter co-treated with Polycyclic Aromatic Hydrocarbons]] which results in increased expression of SPHK1 mRNA (PMID 29432896)
- [[Gasoline co-treated with isobutyl alcohol] results in increased abundance of [Particulate Matter co-treated with Polycyclic Aromatic Hydrocarbons]] which results in decreased expression of SPHK2 mRNA (PMID 29432896)
- [[Gasoline co-treated with isobutyl alcohol] results in increased abundance of [Particulate Matter co-treated with Polycyclic Aromatic Hydrocarbons]] which results in increased expression of SPRY2 mRNA (PMID 29432896)
- [[Gasoline co-treated with isobutyl alcohol] results in increased abundance of [Particulate Matter co-treated with Polycyclic Aromatic Hydrocarbons]] which results in decreased expression of SRP54 mRNA (PMID 29432896)
- [[Gasoline co-treated with isobutyl alcohol] results in increased abundance of [Particulate Matter co-treated with Polycyclic Aromatic Hydrocarbons]] which results in decreased expression of SRP9P1 mRNA (PMID 29432896)
- [[Gasoline co-treated with isobutyl alcohol] results in increased abundance of [Particulate Matter co-treated with Polycyclic Aromatic Hydrocarbons]] which results in increased expression of ST14 mRNA (PMID 29432896)
- [[Gasoline co-treated with isobutyl alcohol] results in increased abundance of [Particulate Matter co-treated with Polycyclic Aromatic Hydrocarbons]] which results in increased expression of STK26 mRNA (PMID 29432896)
- [[Gasoline co-treated with isobutyl alcohol] results in increased abundance of [Particulate Matter co-treated with Polycyclic Aromatic Hydrocarbons]] which results in decreased expression of STMN1 mRNA (PMID 29432896)
- [[Gasoline co-treated with isobutyl alcohol] results in increased abundance of [Particulate Matter co-treated with Polycyclic Aromatic Hydrocarbons]] which results in decreased expression of STX8 mRNA (PMID 29432896)
- [[Gasoline co-treated with isobutyl alcohol] results in increased abundance of [Particulate Matter co-treated with Polycyclic Aromatic Hydrocarbons]] which results in increased expression of TACSTD2 mRNA (PMID 29432896)
- [[Gasoline co-treated with isobutyl alcohol] results in increased abundance of [Particulate Matter co-treated with Polycyclic Aromatic Hydrocarbons]] which results in increased expression of TAGLN mRNA (PMID 29432896)
- [[Gasoline co-treated with isobutyl alcohol] results in increased abundance of [Particulate Matter co-treated with Polycyclic Aromatic Hydrocarbons]] which results in decreased expression of TAMM41 mRNA (PMID 29432896)
- [[Gasoline co-treated with isobutyl alcohol] results in increased abundance of [Particulate Matter co-treated with Polycyclic Aromatic Hydrocarbons]] which results in decreased expression of TBC1D31 mRNA (PMID 29432896)
- [[Gasoline co-treated with isobutyl alcohol] results in increased abundance of [Particulate Matter co-treated with Polycyclic Aromatic Hydrocarbons]] which results in decreased expression of TBC1D32 mRNA (PMID 29432896)
- [[Gasoline co-treated with isobutyl alcohol] results in increased abundance of [Particulate Matter co-treated with Polycyclic Aromatic Hydrocarbons]] which results in decreased expression of TCEA2 mRNA (PMID 29432896)
- [[Gasoline co-treated with isobutyl alcohol] results in increased abundance of [Particulate Matter co-treated with Polycyclic Aromatic Hydrocarbons]] which results in decreased expression of TCEAL3 mRNA (PMID 29432896)
- [[Gasoline co-treated with isobutyl alcohol] results in increased abundance of [Particulate Matter co-treated with Polycyclic Aromatic Hydrocarbons]] which results in decreased expression of TCEAL9 mRNA (PMID 29432896)
- [[Gasoline co-treated with isobutyl alcohol] results in increased abundance of [Particulate Matter co-treated with Polycyclic Aromatic Hydrocarbons]] which results in increased expression of TCERG1 mRNA (PMID 29432896)
- [[Gasoline co-treated with isobutyl alcohol] results in increased abundance of [Particulate Matter co-treated with Polycyclic Aromatic Hydrocarbons]] which results in decreased expression of TFB1M mRNA (PMID 29432896)
- [[Gasoline co-treated with isobutyl alcohol] results in increased abundance of [Particulate Matter co-treated with Polycyclic Aromatic Hydrocarbons]] which results in decreased expression of TFPI mRNA (PMID 29432896)
- [[Gasoline co-treated with isobutyl alcohol] results in increased abundance of [Particulate Matter co-treated with Polycyclic Aromatic Hydrocarbons]] which results in increased expression of TGFA mRNA (PMID 29432896)
- [[Gasoline co-treated with isobutyl alcohol] results in increased abundance of [Particulate Matter co-treated with Polycyclic Aromatic Hydrocarbons]] which results in decreased expression of TGFBR2 mRNA (PMID 29432896)
- [[Gasoline co-treated with isobutyl alcohol] results in increased abundance of [Particulate Matter co-treated with Polycyclic Aromatic Hydrocarbons]] which results in decreased expression of TGM2 mRNA (PMID 29432896)
- [[Gasoline co-treated with isobutyl alcohol] results in increased abundance of [Particulate Matter co-treated with Polycyclic Aromatic Hydrocarbons]] which results in increased expression of THBD mRNA (PMID 29432896)
- [[Gasoline co-treated with isobutyl alcohol] results in increased abundance of [Particulate Matter co-treated with Polycyclic Aromatic Hydrocarbons]] which results in decreased expression of TIMM22 mRNA (PMID 29432896)
- [[Gasoline co-treated with isobutyl alcohol] results in increased abundance of [Particulate Matter co-treated with Polycyclic Aromatic Hydrocarbons]] which results in decreased expression of TIMM23 mRNA (PMID 29432896)
- [[Gasoline co-treated with isobutyl alcohol] results in increased abundance of [Particulate Matter co-treated with Polycyclic Aromatic Hydrocarbons]] which results in decreased expression of TINF2 mRNA (PMID 29432896)
- [[Gasoline co-treated with isobutyl alcohol] results in increased abundance of [Particulate Matter co-treated with Polycyclic Aromatic Hydrocarbons]] which results in increased expression of TIPARP mRNA (PMID 29432896)
- [[Gasoline co-treated with isobutyl alcohol] results in increased abundance of [Particulate Matter co-treated with Polycyclic Aromatic Hydrocarbons]] which results in decreased expression of TMEM44 mRNA (PMID 29432896)
- [[Gasoline co-treated with isobutyl alcohol] results in increased abundance of [Particulate Matter co-treated with Polycyclic Aromatic Hydrocarbons]] which results in decreased expression of TMEM50B mRNA (PMID 29432896)
- [[Gasoline co-treated with isobutyl alcohol] results in increased abundance of [Particulate Matter co-treated with Polycyclic Aromatic Hydrocarbons]] which results in increased expression of TMEM54 mRNA (PMID 29432896)
- [[Gasoline co-treated with isobutyl alcohol] results in increased abundance of [Particulate Matter co-treated with Polycyclic Aromatic Hydrocarbons]] which results in decreased expression of TMUB2 mRNA (PMID 29432896)
- [[Gasoline co-treated with isobutyl alcohol] results in increased abundance of [Particulate Matter co-treated with Polycyclic Aromatic Hydrocarbons]] which results in increased expression of TNC mRNA (PMID 29432896)
- [[Gasoline co-treated with isobutyl alcohol] results in increased abundance of [Particulate Matter co-treated with Polycyclic Aromatic Hydrocarbons]] which results in increased expression of TNFAIP3 mRNA (PMID 29432896)
- [[Gasoline co-treated with isobutyl alcohol] results in increased abundance of [Particulate Matter co-treated with Polycyclic Aromatic Hydrocarbons]] which results in decreased expression of TNFAIP8L3 mRNA (PMID 29432896)
- [[Gasoline co-treated with isobutyl alcohol] results in increased abundance of [Particulate Matter co-treated with Polycyclic Aromatic Hydrocarbons]] which results in decreased expression of TOMM6 mRNA (PMID 29432896)
- [[Gasoline co-treated with isobutyl alcohol] results in increased abundance of [Particulate Matter co-treated with Polycyclic Aromatic Hydrocarbons]] which results in decreased expression of TOMM7 mRNA (PMID 29432896)
- [[Gasoline co-treated with isobutyl alcohol] results in increased abundance of [Particulate Matter co-treated with Polycyclic Aromatic Hydrocarbons]] which results in increased expression of TP63 mRNA (PMID 29432896)
- [[Gasoline co-treated with isobutyl alcohol] results in increased abundance of [Particulate Matter co-treated with Polycyclic Aromatic Hydrocarbons]] which results in increased expression of TPD52L1 mRNA (PMID 29432896)
- [[Gasoline co-treated with isobutyl alcohol] results in increased abundance of [Particulate Matter co-treated with Polycyclic Aromatic Hydrocarbons]] which affects the expression of TPD52L2 mRNA (PMID 29432896)
- [[Gasoline co-treated with isobutyl alcohol] results in increased abundance of [Particulate Matter co-treated with Polycyclic Aromatic Hydrocarbons]] which results in increased expression of TPM3P8 mRNA (PMID 29432896)
- [[Gasoline co-treated with isobutyl alcohol] results in increased abundance of [Particulate Matter co-treated with Polycyclic Aromatic Hydrocarbons]] which results in decreased expression of TRIM33 mRNA (PMID 29432896)
- [[Gasoline co-treated with isobutyl alcohol] results in increased abundance of [Particulate Matter co-treated with Polycyclic Aromatic Hydrocarbons]] which results in increased expression of TRIM47 mRNA (PMID 29432896)
- [[Gasoline co-treated with isobutyl alcohol] results in increased abundance of [Particulate Matter co-treated with Polycyclic Aromatic Hydrocarbons]] which results in increased expression of TSEN15 mRNA (PMID 29432896)
- [[Gasoline co-treated with isobutyl alcohol] results in increased abundance of [Particulate Matter co-treated with Polycyclic Aromatic Hydrocarbons]] which results in decreased expression of TSPAN9 mRNA (PMID 29432896)
- [[Gasoline co-treated with isobutyl alcohol] results in increased abundance of [Particulate Matter co-treated with Polycyclic Aromatic Hydrocarbons]] which results in increased expression of TSPO mRNA (PMID 29432896)
- [[Gasoline co-treated with isobutyl alcohol] results in increased abundance of [Particulate Matter co-treated with Polycyclic Aromatic Hydrocarbons]] which results in increased expression of TUBB2A mRNA (PMID 29432896)
- [[Gasoline co-treated with isobutyl alcohol] results in increased abundance of [Particulate Matter co-treated with Polycyclic Aromatic Hydrocarbons]] which results in decreased expression of TWIST1 mRNA (PMID 29432896)
- [[Gasoline co-treated with isobutyl alcohol] results in increased abundance of [Particulate Matter co-treated with Polycyclic Aromatic Hydrocarbons]] which results in decreased expression of TXN mRNA (PMID 29432896)
- [[Gasoline co-treated with isobutyl alcohol] results in increased abundance of [Particulate Matter co-treated with Polycyclic Aromatic Hydrocarbons]] which results in decreased expression of TXNIP mRNA (PMID 29432896)
- [[Gasoline co-treated with isobutyl alcohol] results in increased abundance of [Particulate Matter co-treated with Polycyclic Aromatic Hydrocarbons]] which results in decreased expression of UBE2J1 mRNA (PMID 29432896)
- [[Gasoline co-treated with isobutyl alcohol] results in increased abundance of [Particulate Matter co-treated with Polycyclic Aromatic Hydrocarbons]] which results in decreased expression of UBE2N mRNA (PMID 29432896)
- [[Gasoline co-treated with isobutyl alcohol] results in increased abundance of [Particulate Matter co-treated with Polycyclic Aromatic Hydrocarbons]] which results in decreased expression of UIMC1 mRNA (PMID 29432896)
- [[Gasoline co-treated with isobutyl alcohol] results in increased abundance of [Particulate Matter co-treated with Polycyclic Aromatic Hydrocarbons]] which results in decreased expression of UROS mRNA (PMID 29432896)
- [[Gasoline co-treated with isobutyl alcohol] results in increased abundance of [Particulate Matter co-treated with Polycyclic Aromatic Hydrocarbons]] which results in decreased expression of USP13 mRNA (PMID 29432896)
- [[Gasoline co-treated with isobutyl alcohol] results in increased abundance of [Particulate Matter co-treated with Polycyclic Aromatic Hydrocarbons]] which results in increased expression of VASN mRNA (PMID 29432896)
- [[Gasoline co-treated with isobutyl alcohol] results in increased abundance of [Particulate Matter co-treated with Polycyclic Aromatic Hydrocarbons]] which results in increased expression of VPS37B mRNA (PMID 29432896)
- [[Gasoline co-treated with isobutyl alcohol] results in increased abundance of [Particulate Matter co-treated with Polycyclic Aromatic Hydrocarbons]] which results in increased expression of VPS72 mRNA (PMID 29432896)
- [[Gasoline co-treated with isobutyl alcohol] results in increased abundance of [Particulate Matter co-treated with Polycyclic Aromatic Hydrocarbons]] which results in increased expression of WASF2 mRNA (PMID 29432896)
- [[Gasoline co-treated with isobutyl alcohol] results in increased abundance of [Particulate Matter co-treated with Polycyclic Aromatic Hydrocarbons]] which results in decreased expression of XPNPEP1 mRNA (PMID 29432896)
- [[Gasoline co-treated with isobutyl alcohol] results in increased abundance of [Particulate Matter co-treated with Polycyclic Aromatic Hydrocarbons]] which results in decreased expression of ZC3H4 mRNA (PMID 29432896)
- [[Gasoline co-treated with isobutyl alcohol] results in increased abundance of [Particulate Matter co-treated with Polycyclic Aromatic Hydrocarbons]] which results in increased expression of ZNF185 mRNA (PMID 29432896)
- [[Gasoline co-treated with isobutyl alcohol] results in increased abundance of [Particulate Matter co-treated with Polycyclic Aromatic Hydrocarbons]] which results in decreased expression of ZSWIM1 mRNA (PMID 29432896)
- [[Gasoline co-treated with isobutyl alcohol] results in increased abundance of [Particulate Matter co-treated with Polycyclic Aromatic Hydrocarbons]] which results in increased expression of ZYX mRNA (PMID 29432896)

Effects on cell and tissue processes:
- [[Gasoline co-treated with isobutyl alcohol] results in increased abundance of [Particulate Matter co-treated with Polycyclic Aromatic Hydrocarbons]] which results in increased positive regulation of cell death, in Lung, Epithelial Cells, Cell Line (PMID 29432896)
- [[Gasoline co-treated with isobutyl alcohol] results in increased abundance of [Particulate Matter co-treated with Polycyclic Aromatic Hydrocarbons]] which affects positive regulation of cell population proliferation, in Lung, Epithelial Cells, Cell Line (PMID 29432896)
